L-Alanine + 2-Oxo-glutaric acid = Pyruvic acid + L-Glutamic acid ( Glutamic acid and Glutamine metabolism )

Organism: Homo sapiens
Source: INOH (Pathway Commons 12) MI0020233

Steps:

Step 1: Transference
Equation: 2-Oxo-glutaric acid + L-Alanine <=> L-Glutamic acid + Pyruvic acid
Location: cell
Catalyst: GPT | GPT2
Follows, from another pathway: ATP + L-Glutamic acid + NH3 = ADP + L-Glutamine + Orthophosphate ( Glutamic acid and Glutamine metabolism ); NAD+ + L-Glutamic acid + H2O = NADH + 2-Oxo-glutaric acid + NH3 ( Glutamic acid and Glutamine metabolism )

Genes (2): GPT, GPT2